# plsB (Glycerol-3-phosphate acyltransferase, P0A7A7), Escherichia coli K-12

Lipid metabolism enzyme curated in SwissLipids (SLP:000001804). Curated reactions: 1.

- hexadecanoyl-CoA + sn-glycerol 3-phosphate => 1-hexadecanoyl-sn-glycero-3-phosphate + CoA [RHEA:35724]